MNXR175104: xenobiotic-transporting ATPase

Reaction: H(+) (MNXM1) [side 1] + ADP (MNXM40333) [side 1] + Nebramycin IV (MNXM64296) [side 2] + phosphate (MNXM9) [side 1] = ATP (MNXM3) [side 1] + Nebramycin IV (MNXM64296) [side 1] + H2O (WATER) [side 1]
Mass and charge balanced. Transport between compartments.
EC numbers: 3.6.3.44 (Transferred entry: 7.6.2.2)

The same reaction in each source database:
- ModelSEED rxn18802 (xenobiotic-transporting ATPase; 3.6.3.44-RXN.ce.metaexp.CPD-14159_CPD-14159; ATP phosphohydrolase (steroid-exporting); ATP phosphohydrolase (xenobiotic-exporting); MDR protein; P-glycoprotein; PDR protein; multidrug-resistance protein; pleiotropic-drug-resistance protein; steroid-transporting ATPase): H2O [inside] + ATP [inside] + Nebramycin factor 4 [inside] = ADP [inside] + Phosphate [inside] + H+ [inside] + Nebramycin factor 4 [outside]
